Ortholog: tirucalladienol synthase
KEGG ortholog K16205
Symbol: PEN3
EC: 5.4.99.56

Reactions catalysed
- (S)-2,3-Epoxysqualene <=> Tirucalla-7,24-dien-3beta-ol (R09916)

Pathways
- Sesquiterpenoid and triterpenoid biosynthesis (map00909)

Functional classification
- Enzymes > 5. Isomerases > 5.4  Intramolecular transferases > 5.4.99  Transferring other groups > 5.4.99.56  tirucalladienol synthase

Genes in model organisms
- Arabidopsis thaliana (thale cress): PEN3

References
- Morlacchi P et al. Product profile of PEN3: the last unexamined oxidosqualene cyclase in Arabidopsis thaliana. Org Lett 11:2627-30 (2009) doi:10.1021/ol9005745
